Cellulose (part 12 of 17)
Mus musculus, Comparative Toxicogenomics Database, MeSH D002482

- [perfluorooctane sulfonic acid co-treated with Cellulose] results in increased expression of PRKD1 mRNA (PMID 36331819)
- [perfluorooctane sulfonic acid co-treated with Cellulose] results in decreased expression of PRKD3 mRNA (PMID 36331819)
- [perfluorooctane sulfonic acid co-treated with Cellulose] results in increased expression of PRKDC mRNA (PMID 36331819)
- [perfluorooctane sulfonic acid co-treated with Cellulose] results in increased expression of PRKG1 mRNA (PMID 36331819)
- [perfluorooctane sulfonic acid co-treated with Cellulose] results in increased expression of PRKN mRNA (PMID 36331819)
- [perfluorooctane sulfonic acid co-treated with Cellulose] results in increased expression of PRKX mRNA (PMID 36331819)
- [perfluorooctane sulfonic acid co-treated with Cellulose] results in decreased expression of PRLR mRNA (PMID 36331819)
- [perfluorooctane sulfonic acid co-treated with Cellulose] results in increased expression of PRMT1 mRNA (PMID 36331819)
- [perfluorooctane sulfonic acid co-treated with Cellulose] results in increased expression of PRMT3 mRNA (PMID 36331819)
- [perfluorooctane sulfonic acid co-treated with Cellulose] results in increased expression of PRMT5 mRNA (PMID 36331819)
- [perfluorooctane sulfonic acid co-treated with Cellulose] results in increased expression of PRMT7 mRNA (PMID 36331819)
- [perfluorooctane sulfonic acid co-treated with Cellulose] results in increased expression of PRNP mRNA (PMID 36331819)
- [perfluorooctane sulfonic acid co-treated with Cellulose] results in decreased expression of PROB1 mRNA (PMID 36331819)
- [perfluorooctane sulfonic acid co-treated with Cellulose] results in decreased expression of PROC mRNA (PMID 36331819)
- [perfluorooctane sulfonic acid co-treated with Cellulose] results in decreased expression of PRODH mRNA (PMID 36331819)
- [perfluorooctane sulfonic acid co-treated with Cellulose] results in decreased expression of PROK1 mRNA (PMID 36331819)
- [perfluorooctane sulfonic acid co-treated with Cellulose] results in decreased expression of PROSER1 mRNA (PMID 36331819)
- [perfluorooctane sulfonic acid co-treated with Cellulose] results in decreased expression of PROSER2 mRNA (PMID 36331819)
- [perfluorooctane sulfonic acid co-treated with Cellulose] results in decreased expression of PROX1 mRNA (PMID 36331819)
- [perfluorooctane sulfonic acid co-treated with Cellulose] results in decreased expression of PROZ mRNA (PMID 36331819)
- [perfluorooctane sulfonic acid co-treated with Cellulose] results in increased expression of PRPF19 mRNA (PMID 36331819)
- [perfluorooctane sulfonic acid co-treated with Cellulose] results in increased expression of PRR13 mRNA (PMID 36331819)
- [perfluorooctane sulfonic acid co-treated with Cellulose] results in decreased expression of PRR14L mRNA (PMID 36331819)
- [perfluorooctane sulfonic acid co-treated with Cellulose] results in decreased expression of PRR16 mRNA (PMID 36331819)
- [perfluorooctane sulfonic acid co-treated with Cellulose] results in increased expression of PRR5 mRNA (PMID 36331819)
- [perfluorooctane sulfonic acid co-treated with Cellulose] results in decreased expression of PRRC1 mRNA (PMID 36331819)
- [perfluorooctane sulfonic acid co-treated with Cellulose] results in increased expression of PRRG4 mRNA (PMID 36331819)
- [perfluorooctane sulfonic acid co-treated with Cellulose] results in increased expression of PRSS23 mRNA (PMID 36331819)
- [perfluorooctane sulfonic acid co-treated with Cellulose] results in increased expression of PRSS36 mRNA (PMID 36331819)
- [perfluorooctane sulfonic acid co-treated with Cellulose] results in increased expression of PRSS8 mRNA (PMID 36331819)
- [perfluorooctane sulfonic acid co-treated with Cellulose] results in increased expression of PRUNE1 mRNA (PMID 36331819)
- [perfluorooctane sulfonic acid co-treated with Cellulose] results in increased expression of PRXL2A mRNA (PMID 36331819)
- [perfluorooctane sulfonic acid co-treated with Cellulose] results in increased expression of PRXL2B mRNA (PMID 36331819)
- [perfluorooctane sulfonic acid co-treated with Cellulose] results in increased expression of PSAT1 mRNA (PMID 36331819)
- [perfluorooctane sulfonic acid co-treated with Cellulose] results in decreased expression of PSD3 mRNA (PMID 36331819)
- [perfluorooctane sulfonic acid co-treated with Cellulose] results in increased expression of PSD4 mRNA (PMID 36331819)
- [perfluorooctane sulfonic acid co-treated with Cellulose] results in decreased expression of PSKH1 mRNA (PMID 36331819)
- [perfluorooctane sulfonic acid co-treated with Cellulose] results in increased expression of PSMA1 mRNA (PMID 36331819)
- [perfluorooctane sulfonic acid co-treated with Cellulose] results in increased expression of PSMA2 mRNA (PMID 36331819)
- [perfluorooctane sulfonic acid co-treated with Cellulose] results in increased expression of PSMA4 mRNA (PMID 36331819)
- [perfluorooctane sulfonic acid co-treated with Cellulose] results in increased expression of PSMA5 mRNA (PMID 36331819)
- [perfluorooctane sulfonic acid co-treated with Cellulose] results in increased expression of PSMA7 mRNA (PMID 36331819)
- [perfluorooctane sulfonic acid co-treated with Cellulose] results in increased expression of PSMB1 mRNA (PMID 36331819)
- [perfluorooctane sulfonic acid co-treated with Cellulose] results in increased expression of PSMB2 mRNA (PMID 36331819)
- [perfluorooctane sulfonic acid co-treated with Cellulose] results in increased expression of PSMB3 mRNA (PMID 36331819)
- [perfluorooctane sulfonic acid co-treated with Cellulose] results in increased expression of PSMB4 mRNA (PMID 36331819)
- [perfluorooctane sulfonic acid co-treated with Cellulose] results in increased expression of PSMB5 mRNA (PMID 36331819)
- [perfluorooctane sulfonic acid co-treated with Cellulose] results in increased expression of PSMB6 mRNA (PMID 36331819)
- [perfluorooctane sulfonic acid co-treated with Cellulose] results in increased expression of PSMB7 mRNA (PMID 36331819)
- [perfluorooctane sulfonic acid co-treated with Cellulose] results in decreased expression of PSMB8 mRNA (PMID 36331819)
- [perfluorooctane sulfonic acid co-treated with Cellulose] results in increased expression of PSMC2 mRNA (PMID 36331819)
- [perfluorooctane sulfonic acid co-treated with Cellulose] results in increased expression of PSMC3 mRNA (PMID 36331819)
- [perfluorooctane sulfonic acid co-treated with Cellulose] results in increased expression of PSMC4 mRNA (PMID 36331819)
- [perfluorooctane sulfonic acid co-treated with Cellulose] results in increased expression of PSMD11 mRNA (PMID 36331819)
- [perfluorooctane sulfonic acid co-treated with Cellulose] results in increased expression of PSMD13 mRNA (PMID 36331819)
- [perfluorooctane sulfonic acid co-treated with Cellulose] results in increased expression of PSMD14 mRNA (PMID 36331819)
- [perfluorooctane sulfonic acid co-treated with Cellulose] results in increased expression of PSMD4 mRNA (PMID 36331819)
- [perfluorooctane sulfonic acid co-treated with Cellulose] results in increased expression of PSMD5 mRNA (PMID 36331819)
- [perfluorooctane sulfonic acid co-treated with Cellulose] results in increased expression of PSMD8 mRNA (PMID 36331819)
- [perfluorooctane sulfonic acid co-treated with Cellulose] results in decreased expression of PSMD9 mRNA (PMID 36331819)
- [perfluorooctane sulfonic acid co-treated with Cellulose] results in increased expression of PSME1 mRNA (PMID 36331819)
- [perfluorooctane sulfonic acid co-treated with Cellulose] results in increased expression of PSME2 mRNA (PMID 36331819)
- [perfluorooctane sulfonic acid co-treated with Cellulose] results in decreased expression of PSME4 mRNA (PMID 36331819)
- [perfluorooctane sulfonic acid co-treated with Cellulose] results in increased expression of PSMF1 mRNA (PMID 36331819)
- [perfluorooctane sulfonic acid co-treated with Cellulose] results in increased expression of PSMG1 mRNA (PMID 36331819)
- [perfluorooctane sulfonic acid co-treated with Cellulose] results in increased expression of PSMG3 mRNA (PMID 36331819)
- [perfluorooctane sulfonic acid co-treated with Cellulose] results in increased expression of PSMG4 mRNA (PMID 36331819)
- [perfluorooctane sulfonic acid co-treated with Cellulose] results in increased expression of PSPH mRNA (PMID 36331819)
- [perfluorooctane sulfonic acid co-treated with Cellulose] results in decreased expression of PTEN mRNA (PMID 36331819)
- [perfluorooctane sulfonic acid co-treated with Cellulose] results in increased expression of PTGES mRNA (PMID 36331819)
- [perfluorooctane sulfonic acid co-treated with Cellulose] results in increased expression of PTGES3 mRNA (PMID 36331819)
- [perfluorooctane sulfonic acid co-treated with Cellulose] results in increased expression of PTGFRN mRNA (PMID 36331819)
- [perfluorooctane sulfonic acid co-treated with Cellulose] results in increased expression of PTGR1 mRNA (PMID 36331819)
- [perfluorooctane sulfonic acid co-treated with Cellulose] results in decreased expression of PTK2B mRNA (PMID 36331819)
- [perfluorooctane sulfonic acid co-treated with Cellulose] results in decreased expression of PTMA mRNA (PMID 36331819)
- [perfluorooctane sulfonic acid co-treated with Cellulose] results in decreased expression of PTP4A2 mRNA (PMID 36331819)
- [perfluorooctane sulfonic acid co-treated with Cellulose] results in increased expression of PTP4A3 mRNA (PMID 36331819)
- [perfluorooctane sulfonic acid co-treated with Cellulose] results in decreased expression of PTPN11 mRNA (PMID 36331819)
- [perfluorooctane sulfonic acid co-treated with Cellulose] results in increased expression of PTPN22 mRNA (PMID 36331819)
- [perfluorooctane sulfonic acid co-treated with Cellulose] results in decreased expression of PTPRB mRNA (PMID 36331819)
- [perfluorooctane sulfonic acid co-treated with Cellulose] results in decreased expression of PTPRD mRNA (PMID 36331819)
- [perfluorooctane sulfonic acid co-treated with Cellulose] results in decreased expression of PTPRF mRNA (PMID 36331819)
- [perfluorooctane sulfonic acid co-treated with Cellulose] results in decreased expression of PTPRG mRNA (PMID 36331819)
- [perfluorooctane sulfonic acid co-treated with Cellulose] results in decreased expression of PTPRN mRNA (PMID 36331819)
- [perfluorooctane sulfonic acid co-treated with Cellulose] results in decreased expression of PTPRT mRNA (PMID 36331819)
- [perfluorooctane sulfonic acid co-treated with Cellulose] results in increased expression of PTRH1 mRNA (PMID 36331819)
- [perfluorooctane sulfonic acid co-treated with Cellulose] results in increased expression of PTRH2 mRNA (PMID 36331819)
- [perfluorooctane sulfonic acid co-treated with Cellulose] results in increased expression of PTTG1 mRNA (PMID 36331819)
- [perfluorooctane sulfonic acid co-treated with Cellulose] results in increased expression of PUS1 mRNA (PMID 36331819)
- [perfluorooctane sulfonic acid co-treated with Cellulose] results in decreased expression of PUS10 mRNA (PMID 36331819)
- [perfluorooctane sulfonic acid co-treated with Cellulose] results in increased expression of PUS7 mRNA (PMID 36331819)
- [perfluorooctane sulfonic acid co-treated with Cellulose] results in increased expression of PUSL1 mRNA (PMID 36331819)
- [perfluorooctane sulfonic acid co-treated with Cellulose] results in increased expression of PVR mRNA (PMID 36331819)
- [perfluorooctane sulfonic acid co-treated with Cellulose] results in increased expression of PWP2 mRNA (PMID 36331819)
- [perfluorooctane sulfonic acid co-treated with Cellulose] results in increased expression of PWWP4C mRNA (PMID 36331819)
- [perfluorooctane sulfonic acid co-treated with Cellulose] results in decreased expression of PXK mRNA (PMID 36331819)
- [perfluorooctane sulfonic acid co-treated with Cellulose] results in decreased expression of PXMP2 mRNA (PMID 36331819)
- [perfluorooctane sulfonic acid co-treated with Cellulose] results in increased expression of PYCARD mRNA (PMID 36331819)
- [perfluorooctane sulfonic acid co-treated with Cellulose] results in increased expression of PYCR1 mRNA (PMID 36331819)
- [perfluorooctane sulfonic acid co-treated with Cellulose] results in increased expression of PYCR3 mRNA (PMID 36331819)
- [perfluorooctane sulfonic acid co-treated with Cellulose] results in decreased expression of PYGL mRNA (PMID 36331819)
- [perfluorooctane sulfonic acid co-treated with Cellulose] results in increased expression of PYROXD2 mRNA (PMID 36331819)
- [perfluorooctane sulfonic acid co-treated with Cellulose] results in decreased expression of PYURF mRNA (PMID 36331819)
- [perfluorooctane sulfonic acid co-treated with Cellulose] results in decreased expression of PZP mRNA (PMID 36331819)
- [perfluorooctane sulfonic acid co-treated with Cellulose] results in decreased expression of QKI mRNA (PMID 36331819)
- [perfluorooctane sulfonic acid co-treated with Cellulose] results in decreased expression of QSOX1 mRNA (PMID 36331819)
- [perfluorooctane sulfonic acid co-treated with Cellulose] results in increased expression of R74862 mRNA (PMID 36331819)
- [perfluorooctane sulfonic acid co-treated with Cellulose] results in decreased expression of RAB11FIP3 mRNA (PMID 36331819)
- [perfluorooctane sulfonic acid co-treated with Cellulose] results in increased expression of RAB11FIP5 mRNA (PMID 36331819)
- [perfluorooctane sulfonic acid co-treated with Cellulose] results in decreased expression of RAB14 mRNA (PMID 36331819)
- [perfluorooctane sulfonic acid co-treated with Cellulose] results in decreased expression of RAB1A mRNA (PMID 36331819)
- [perfluorooctane sulfonic acid co-treated with Cellulose] results in increased expression of RAB1B mRNA (PMID 36331819)
- [perfluorooctane sulfonic acid co-treated with Cellulose] results in increased expression of RAB20 mRNA (PMID 36331819)
- [perfluorooctane sulfonic acid co-treated with Cellulose] results in decreased expression of RAB30 mRNA (PMID 36331819)
- [perfluorooctane sulfonic acid co-treated with Cellulose] results in increased expression of RAB31 mRNA (PMID 36331819)
- [perfluorooctane sulfonic acid co-treated with Cellulose] results in decreased expression of RAB36 mRNA (PMID 36331819)
- [perfluorooctane sulfonic acid co-treated with Cellulose] results in decreased expression of RAB3GAP1 mRNA (PMID 36331819)
- [perfluorooctane sulfonic acid co-treated with Cellulose] results in decreased expression of RAB3IP mRNA (PMID 36331819)
- [perfluorooctane sulfonic acid co-treated with Cellulose] results in decreased expression of RAB5IF mRNA (PMID 36331819)
- [perfluorooctane sulfonic acid co-treated with Cellulose] results in increased expression of RAB7B mRNA (PMID 36331819)
- [perfluorooctane sulfonic acid co-treated with Cellulose] results in increased expression of RAB9 mRNA (PMID 36331819)
- [perfluorooctane sulfonic acid co-treated with Cellulose] results in increased expression of RABEPK mRNA (PMID 36331819)
- [perfluorooctane sulfonic acid co-treated with Cellulose] results in decreased expression of RABGEF1 mRNA (PMID 36331819)
- [perfluorooctane sulfonic acid co-treated with Cellulose] results in decreased expression of RAC1 mRNA (PMID 36331819)
- [perfluorooctane sulfonic acid co-treated with Cellulose] results in increased expression of RACGAP1 mRNA (PMID 36331819)
- [perfluorooctane sulfonic acid co-treated with Cellulose] results in increased expression of RACK1 mRNA (PMID 36331819)
- [perfluorooctane sulfonic acid co-treated with Cellulose] results in increased expression of RAD51B mRNA (PMID 36331819)
- [perfluorooctane sulfonic acid co-treated with Cellulose] results in increased expression of RAD54B mRNA (PMID 36331819)
- [perfluorooctane sulfonic acid co-treated with Cellulose] results in decreased expression of RAD54L2 mRNA (PMID 36331819)
- [perfluorooctane sulfonic acid co-treated with Cellulose] results in increased expression of RAD9B mRNA (PMID 36331819)
- [perfluorooctane sulfonic acid co-treated with Cellulose] results in increased expression of RAE1 mRNA (PMID 36331819)
- [perfluorooctane sulfonic acid co-treated with Cellulose] results in increased expression of RAET1E mRNA (PMID 36331819)
- [perfluorooctane sulfonic acid co-treated with Cellulose] results in decreased expression of RAF1 mRNA (PMID 36331819)
- [perfluorooctane sulfonic acid co-treated with Cellulose] results in increased expression of RAI2 mRNA (PMID 36331819)
- [perfluorooctane sulfonic acid co-treated with Cellulose] results in decreased expression of RALGAPA2 mRNA (PMID 36331819)
- [perfluorooctane sulfonic acid co-treated with Cellulose] results in increased expression of RAN mRNA (PMID 36331819)
- [perfluorooctane sulfonic acid co-treated with Cellulose] results in increased expression of RANBP1 mRNA (PMID 36331819)
- [perfluorooctane sulfonic acid co-treated with Cellulose] results in decreased expression of RANBP10 mRNA (PMID 36331819)
- [perfluorooctane sulfonic acid co-treated with Cellulose] results in decreased expression of RANBP3L mRNA (PMID 36331819)
- [perfluorooctane sulfonic acid co-treated with Cellulose] results in decreased expression of RANBP6 mRNA (PMID 36331819)
- [perfluorooctane sulfonic acid co-treated with Cellulose] results in increased expression of RAP1GAP mRNA (PMID 36331819)
- [perfluorooctane sulfonic acid co-treated with Cellulose] results in decreased expression of RAP2A mRNA (PMID 36331819)
- [perfluorooctane sulfonic acid co-treated with Cellulose] results in increased expression of RAP2C mRNA (PMID 36331819)
- [perfluorooctane sulfonic acid co-treated with Cellulose] results in decreased expression of RAPGEF1 mRNA (PMID 36331819)
- [perfluorooctane sulfonic acid co-treated with Cellulose] results in increased expression of RARRES1 mRNA (PMID 36331819)
- [perfluorooctane sulfonic acid co-treated with Cellulose] results in increased expression of RARS1 mRNA (PMID 36331819)
- [perfluorooctane sulfonic acid co-treated with Cellulose] results in increased expression of RASA4 mRNA (PMID 36331819)
- [perfluorooctane sulfonic acid co-treated with Cellulose] results in increased expression of RASGRP2 mRNA (PMID 36331819)
- [perfluorooctane sulfonic acid co-treated with Cellulose] results in increased expression of RASL10B mRNA (PMID 36331819)
- [perfluorooctane sulfonic acid co-treated with Cellulose] results in decreased expression of RASSF3 mRNA (PMID 36331819)
- [perfluorooctane sulfonic acid co-treated with Cellulose] results in decreased expression of RBBP5 mRNA (PMID 36331819)
- [perfluorooctane sulfonic acid co-treated with Cellulose] results in increased expression of RBBP8 mRNA (PMID 36331819)
- [perfluorooctane sulfonic acid co-treated with Cellulose] results in decreased expression of RBBP9 mRNA (PMID 36331819)
- [perfluorooctane sulfonic acid co-treated with Cellulose] results in decreased expression of RBFOX2 mRNA (PMID 36331819)
- [perfluorooctane sulfonic acid co-treated with Cellulose] results in decreased expression of RBL2 mRNA (PMID 36331819)
- [perfluorooctane sulfonic acid co-treated with Cellulose] results in decreased expression of RBM10 mRNA (PMID 36331819)
- [perfluorooctane sulfonic acid co-treated with Cellulose] results in increased expression of RBM3 mRNA (PMID 36331819)
- [perfluorooctane sulfonic acid co-treated with Cellulose] results in decreased expression of RBM39 mRNA (PMID 36331819)
- [perfluorooctane sulfonic acid co-treated with Cellulose] results in decreased expression of RBM4 mRNA (PMID 36331819)
- [perfluorooctane sulfonic acid co-treated with Cellulose] results in decreased expression of RBM5 mRNA (PMID 36331819)
- [perfluorooctane sulfonic acid co-treated with Cellulose] results in decreased expression of RBM6 mRNA (PMID 36331819)
- [perfluorooctane sulfonic acid co-treated with Cellulose] results in decreased expression of RBMS1 mRNA (PMID 36331819)
- [perfluorooctane sulfonic acid co-treated with Cellulose] results in decreased expression of RBP4 mRNA (PMID 36331819)
- [perfluorooctane sulfonic acid co-treated with Cellulose] results in increased expression of RBPMS mRNA (PMID 36331819)
- [perfluorooctane sulfonic acid co-treated with Cellulose] results in decreased expression of RC3H1 mRNA (PMID 36331819)
- [perfluorooctane sulfonic acid co-treated with Cellulose] results in decreased expression of RCAN2 mRNA (PMID 36331819)
- [perfluorooctane sulfonic acid co-treated with Cellulose] results in increased expression of RCAN3 mRNA (PMID 36331819)
- [perfluorooctane sulfonic acid co-treated with Cellulose] results in decreased expression of RCBTB1 mRNA (PMID 36331819)
- [perfluorooctane sulfonic acid co-treated with Cellulose] results in increased expression of RCHY1 mRNA (PMID 36331819)
- [perfluorooctane sulfonic acid co-treated with Cellulose] results in decreased expression of RCL1 mRNA (PMID 36331819)
- [perfluorooctane sulfonic acid co-treated with Cellulose] results in increased expression of RCN2 mRNA (PMID 36331819)
- [perfluorooctane sulfonic acid co-treated with Cellulose] results in decreased expression of RDH1 mRNA (PMID 36331819)
- [perfluorooctane sulfonic acid co-treated with Cellulose] results in increased expression of RDH10 mRNA (PMID 36331819)
- [perfluorooctane sulfonic acid co-treated with Cellulose] results in increased expression of RDH16 mRNA (PMID 36331819)
- [perfluorooctane sulfonic acid co-treated with Cellulose] results in decreased expression of RDH5 mRNA (PMID 36331819)
- [perfluorooctane sulfonic acid co-treated with Cellulose] results in decreased expression of RDH7 mRNA (PMID 36331819)
- [perfluorooctane sulfonic acid co-treated with Cellulose] results in decreased expression of RDH9 mRNA (PMID 36331819)
- [perfluorooctane sulfonic acid co-treated with Cellulose] results in decreased expression of RDX mRNA (PMID 36331819)
- [perfluorooctane sulfonic acid co-treated with Cellulose] results in decreased expression of RECK mRNA (PMID 36331819)
- [perfluorooctane sulfonic acid co-treated with Cellulose] results in increased expression of REEP4 mRNA (PMID 36331819)
- [perfluorooctane sulfonic acid co-treated with Cellulose] results in increased expression of REEP5 mRNA (PMID 36331819)
- [perfluorooctane sulfonic acid co-treated with Cellulose] results in increased expression of REEP6 mRNA (PMID 36331819)
- [perfluorooctane sulfonic acid co-treated with Cellulose] results in decreased expression of REL mRNA (PMID 36331819)
- [perfluorooctane sulfonic acid co-treated with Cellulose] results in increased expression of RELB mRNA (PMID 36331819)
- [perfluorooctane sulfonic acid co-treated with Cellulose] results in increased expression of RER1 mRNA (PMID 36331819)
- [perfluorooctane sulfonic acid co-treated with Cellulose] results in decreased expression of RETN mRNA (PMID 36331819)
- [perfluorooctane sulfonic acid co-treated with Cellulose] results in decreased expression of RETREG1 mRNA (PMID 36331819)
- [perfluorooctane sulfonic acid co-treated with Cellulose] results in decreased expression of RETREG2 mRNA (PMID 36331819)
- [perfluorooctane sulfonic acid co-treated with Cellulose] results in decreased expression of RETREG3 mRNA (PMID 36331819)
- [perfluorooctane sulfonic acid co-treated with Cellulose] results in increased expression of RETSAT mRNA (PMID 36331819)
- [perfluorooctane sulfonic acid co-treated with Cellulose] results in increased expression of REX1BD mRNA (PMID 36331819)
- [perfluorooctane sulfonic acid co-treated with Cellulose] results in increased expression of REXO2 mRNA (PMID 36331819)
- [perfluorooctane sulfonic acid co-treated with Cellulose] results in increased expression of RFESD mRNA (PMID 36331819)
- [perfluorooctane sulfonic acid co-treated with Cellulose] results in decreased expression of RFX4 mRNA (PMID 36331819)
- [perfluorooctane sulfonic acid co-treated with Cellulose] results in decreased expression of RGP1 mRNA (PMID 36331819)
- [perfluorooctane sulfonic acid co-treated with Cellulose] results in increased expression of RGS2 mRNA (PMID 36331819)
- [perfluorooctane sulfonic acid co-treated with Cellulose] results in decreased expression of RGS3 mRNA (PMID 36331819)
- [perfluorooctane sulfonic acid co-treated with Cellulose] results in increased expression of RHBDD1 mRNA (PMID 36331819)
- [perfluorooctane sulfonic acid co-treated with Cellulose] results in increased expression of RHBDF1 mRNA (PMID 36331819)
- [perfluorooctane sulfonic acid co-treated with Cellulose] results in increased expression of RHOB mRNA (PMID 36331819)
- [perfluorooctane sulfonic acid co-treated with Cellulose] results in increased expression of RHOC mRNA (PMID 36331819)
- [perfluorooctane sulfonic acid co-treated with Cellulose] results in increased expression of RHOD mRNA (PMID 36331819)
- [perfluorooctane sulfonic acid co-treated with Cellulose] results in increased expression of RHOQ mRNA (PMID 36331819)
- [perfluorooctane sulfonic acid co-treated with Cellulose] results in increased expression of RHOX5 mRNA (PMID 36331819)
- [perfluorooctane sulfonic acid co-treated with Cellulose] results in decreased expression of RHPN2 mRNA (PMID 36331819)
- [perfluorooctane sulfonic acid co-treated with Cellulose] results in decreased expression of RIC1 mRNA (PMID 36331819)
- [perfluorooctane sulfonic acid co-treated with Cellulose] results in decreased expression of RIC8B mRNA (PMID 36331819)
- [perfluorooctane sulfonic acid co-treated with Cellulose] results in increased expression of RIDA mRNA (PMID 36331819)
- [perfluorooctane sulfonic acid co-treated with Cellulose] results in increased expression of RIMS4 mRNA (PMID 36331819)
- [perfluorooctane sulfonic acid co-treated with Cellulose] results in decreased expression of RIN3 mRNA (PMID 36331819)
- [perfluorooctane sulfonic acid co-treated with Cellulose] results in increased expression of RIOK2 mRNA (PMID 36331819)
- [perfluorooctane sulfonic acid co-treated with Cellulose] results in decreased expression of RIPK1 mRNA (PMID 36331819)
- [perfluorooctane sulfonic acid co-treated with Cellulose] results in increased expression of RIPOR3 mRNA (PMID 36331819)
- [perfluorooctane sulfonic acid co-treated with Cellulose] results in increased expression of RIT1 mRNA (PMID 36331819)
- [perfluorooctane sulfonic acid co-treated with Cellulose] results in increased expression of RMDN1 mRNA (PMID 36331819)
- [perfluorooctane sulfonic acid co-treated with Cellulose] results in decreased expression of RMDN2 mRNA (PMID 36331819)
- [perfluorooctane sulfonic acid co-treated with Cellulose] results in decreased expression of RMND5A mRNA (PMID 36331819)
- [perfluorooctane sulfonic acid co-treated with Cellulose] results in decreased expression of RNASE2A mRNA (PMID 36331819)
- [perfluorooctane sulfonic acid co-treated with Cellulose] results in decreased expression of RNASE4 mRNA (PMID 36331819)
- [perfluorooctane sulfonic acid co-treated with Cellulose] results in increased expression of RNASEH2B mRNA (PMID 36331819)
- [perfluorooctane sulfonic acid co-treated with Cellulose] results in decreased expression of RNASET2A mRNA (PMID 36331819)
- [perfluorooctane sulfonic acid co-treated with Cellulose] results in decreased expression of RND1 mRNA (PMID 36331819)
- [perfluorooctane sulfonic acid co-treated with Cellulose] results in decreased expression of RNF103 mRNA (PMID 36331819)
- [perfluorooctane sulfonic acid co-treated with Cellulose] results in decreased expression of RNF121 mRNA (PMID 36331819)
- [perfluorooctane sulfonic acid co-treated with Cellulose] results in decreased expression of RNF123 mRNA (PMID 36331819)
- [perfluorooctane sulfonic acid co-treated with Cellulose] results in increased expression of RNF126 mRNA (PMID 36331819)
- [perfluorooctane sulfonic acid co-treated with Cellulose] results in decreased expression of RNF144A mRNA (PMID 36331819)
- [perfluorooctane sulfonic acid co-treated with Cellulose] results in decreased expression of RNF144B mRNA (PMID 36331819)
- [perfluorooctane sulfonic acid co-treated with Cellulose] results in increased expression of RNF145 mRNA (PMID 36331819)
- [perfluorooctane sulfonic acid co-treated with Cellulose] results in decreased expression of RNF152 mRNA (PMID 36331819)
- [perfluorooctane sulfonic acid co-treated with Cellulose] results in decreased expression of RNF169 mRNA (PMID 36331819)
- [perfluorooctane sulfonic acid co-treated with Cellulose] results in increased expression of RNF180 mRNA (PMID 36331819)
- [perfluorooctane sulfonic acid co-treated with Cellulose] results in increased expression of RNF181 mRNA (PMID 36331819)
- [perfluorooctane sulfonic acid co-treated with Cellulose] results in decreased expression of RNF19A mRNA (PMID 36331819)
- [perfluorooctane sulfonic acid co-treated with Cellulose] results in decreased expression of RNF213 mRNA (PMID 36331819)
- [perfluorooctane sulfonic acid co-treated with Cellulose] results in decreased expression of RNF216 mRNA (PMID 36331819)
